# AR
Organism: Homo sapiens
Protein name: Androgen receptor

Receptors in cell-cell communication lists:
EGFR (Epidermal growth factor receptor): listed by Cellinker (via LIANA)